Caption: ABA and nitrate regulate SCARECROW (SCR) gene expression in the Arabidopsis root tip. (A) Exogenous ABA (10 μM) or KNO3 (10 mM) treatments reduce expression of the proSCR-erGFP reporter gene (indicated by green arrowheads), as compared with a control treatment of 10 mM KCl. Treatment with ABA and nitrate simultaneously result in a strong reduction of proSCR-erGFP expression and an increase in root hair growth close to the root tip. Roots are counterstained with propidium iodide (red). Confocal images from www.plantcell.org. Copyright American Society of Plant Biologists. (B) Diagram of the regulatory network involving ABA, NO3¯, SCR and root growth. Nitrate stimulates expression of the BG1 β-glucosidase, thus resulting in the release of bioactive ABA from the inactive ABA-glucose ester (ABA-GE) conjugate, and the repression of proSCR-erGFP. Because the effects of ABA and nitrate on proSCR-erGFP expression are additive, it may be that they function in parallel to regulate SCR expression, with NO3¯, regulating SCR expression separate from its action on BG1 and ABA accumulation. This second pathway is indicated with a dashed line, to indicate the lack of direct evidence to support it.
Paper: Environmental nitrate signals through abscisic acid in the root tip. Jeanne M. Harris, et al. Plant Signal Behav. 2017;12(1):e1273303. PMC5289525, F2
Pathway figure: ABA and nitrate regulate SCARECROW (SCR) gene expression in the Arabidopsis root tip
